A KEGG ortholog group

## Reactions catalysed
- ATP + D-Lombricine <=> ADP + N-Phospho-D-lombricine (R03691)

## Pathways
- D-Amino acid metabolism (map00470)
- Metabolic pathways (map01100)

## Functional classification
- Enzymes > 2. Transferases > 2.7  Transferring phosphorus-containing groups > 2.7.3  Phosphotransferases with a nitrogenous group as acceptor > 2.7.3.5  this ortholog

This ortholog is lombricine kinase.
KEGG ortholog K25364
Symbol: LK
EC: 2.7.3.5

## Cross-references
- GO: 0050059

## References
- Suzuki T et al. Evolution of phosphagen kinase. VI. Isolation, characterization and cDNA-derived amino acid sequence of lombricine kinase from the earthworm Eisenia foetida, and  identification of a possible candidate for the guanidine substrate recognition site. Biochim Biophys Acta 1343:152-9 (1997) PMID:9434106
- Ellington WR and Bush J. Cloning and expression of a lombricine kinase from an echiuroid worm: insights into structural correlates of substrate specificity. Biochem Biophys Res Commun 291:939-44 (2002) doi:10.1006/bbrc.2002.6539
